DUMP biosynthesis in Francisella philomiragia subsp. philomiragia (strain ATCC 25017 / CCUG 19701 / FSC 153 / O#319-036)

Class: Pyrimidine metabolism

Sub-pathway: dUMP from dCTP (dUTP route)
Step 1 of 2: dCTP deaminase, gene dcd (Fphi_1739), UniProt B0U0D4, EC 3.5.4.13
  dCTP + H2O + H(+) = dUTP + NH4(+) [RHEA:22680]
  Function: Catalyzes the deamination of dCTP to dUTP.
  Evidence for the pathway: by sequence model
Step 2 of 2: Deoxyuridine 5'-triphosphate nucleotidohydrolase, gene dut (Fphi_0592), UniProt B0U0Z5, EC 3.6.1.23
  dUTP + H2O = dUMP + diphosphate + H(+) [RHEA:10248]
  Cofactors: Mg(2+)
  Function: This enzyme is involved in nucleotide metabolism: it produces dUMP, the immediate precursor of thymidine nucleotides and it decreases the intracellular concentration of dUTP so that uracil cannot be incorporated into DNA.
  Evidence for the pathway: by sequence model
